Decreased plasma Cortisol level
Key event 1836, AOP-Wiki

Level of organisation: Tissue
Upstream events: Cortisol and 11β-(OH) testosterone decreased
Downstream events: decreased oocyte maturation

Part of:
- Inhibition of 11β-hydroxylase leading to decresed population trajectory (AOP 349, as key event)